Pathway: butanoate metabolism
Organism: Burkholderia pseudomallei (strain 1710b)

Class: Lipid metabolism

Member: D-(-)-3-hydroxybutyrate oligomer hydrolase, gene BURPS1710b_3200, UniProt Q3JPD1, EC 3.1.1.22
  (3R)-hydroxybutanoate dimer + H2O = 2 (R)-3-hydroxybutanoate + H(+) [RHEA:10172]
  Location: Secreted
  Function: Participates in the degradation of poly-3-hydroxybutyrate (PHB). It works downstream of poly(3-hydroxybutyrate) depolymerase, hydrolyzing D(-)-3-hydroxybutyrate oligomers of various length (3HB-oligomers) into 3HB-monomers.
  Evidence for the pathway: by sequence model
